5-Hydroxyferulate (cpd03337) in ModelSEED biochemistry

formula C10H9O5, charge -1, mass 209.0; SMILES COc1cc(/C=C/C(=O)[O-])cc(O)c1O; InChIKey YFXWTVLDSKSYLW-NSCUHMNNSA-M

Synonyms: (2E)-3-(3,4-dihydroxy-5-methoxyphenyl)prop-2-enoate; (E)-5-hydroxyferulate; 5-Hydroxyferulic acid methyl ester; 5-hydroxy ferulic acid

KEGG C05619; MetaCyc 5-HYDROXY-FERULIC-ACID; ChEBI 144381

Formed in:
- NADPH + O2 + H+ + Ferulate => H2O + NADP + 5-Hydroxyferulate (rxn02554, EC 1.14.13.-)
- NADPH + O2 + Ferulate => NADP + 5-Hydroxyferulate (rxn30775)
- 5-Hydroxyferulate [inside] <=> 5-Hydroxyferulate [outside] (rxn32302)
Consumed in:
- S-Adenosyl-L-methionine + 5-Hydroxyferulate <=> S-Adenosyl-homocysteine + H+ + Sinapate (rxn01712, EC 2.1.1.68)
- ATP + CoA + 5-Hydroxyferulate <=> PPi + AMP + 5-Hydroxyferuloyl-CoA (rxn04437, EC 6.2.1.12)